arachidonate 5-lipoxygenase
Rhea reaction RHEA:32307

Enzyme classification: EC 1.13.11.34, arachidonate 5-lipoxygenase
Equation: (5Z,8Z,11Z,14Z)-eicosatetraenoate + O2 = leukotriene A4 + H2O
Left side:
- (5Z,8Z,11Z,14Z)-eicosatetraenoate [arachidonate]: CHEBI:32395; formula C20H31O2, charge -1; SMILES CCCCC/C=C\C/C=C\C/C=C\C/C=C\CCCC(=O)[O-]
- O2 [dioxygen]: CHEBI:15379; formula O2, charge 0; SMILES O=O
Right side:
- leukotriene A4 [leukotriene A4(1−)]: CHEBI:57463; formula C20H29O3, charge -1; SMILES CCCCC/C=C\C/C=C\C=C\C=C\[C@@H]1O[C@H]1CCCC(=O)[O-]
- H2O [water]: CHEBI:15377; formula H2O, charge 0; SMILES O
Reaction SMILES (left to right): CCCCC/C=C\C/C=C\C/C=C\C/C=C\CCCC(=O)[O-].O=O>>CCCCC/C=C\C/C=C\C=C\C=C\[C@@H]1O[C@H]1CCCC(=O)[O-].[H]O[H]
Status: approved, chemically balanced.
Gene Ontology function: GO:0004051 arachidonate 5-lipoxygenase activity
Cross-references: KEGG R08527
Comment: Multi-step reaction: RHEA:17961 and RHEA:17485

Enzymes curated in Swiss-Prot (4 proteins, 4 organisms):
- Homo sapiens (Human): ALOX5, Polyunsaturated fatty acid 5-lipoxygenase (P09917; physiological direction left-to-right; experimental; PMID:19022417, PMID:21233389)
- Mus musculus (Mouse): Alox5, Polyunsaturated fatty acid 5-lipoxygenase (P48999; physiological direction left-to-right; experimental; PMID:31642348)
- Mesocricetus auratus (Golden hamster): ALOX5, Polyunsaturated fatty acid 5-lipoxygenase (P51399; physiological direction left-to-right; by similarity)
- Rattus norvegicus (Rat): Alox5, Polyunsaturated fatty acid 5-lipoxygenase (P12527; physiological direction left-to-right; by similarity)

Literature: PMID:24282679, PMID:6322165, PMID:2829172
